# ANGPT signalling
Organism: Homo sapiens
Source: CellChatDB v2

Ligand -> receptor pairs (+ joins subunits):
ANGPT1 -> TEK (secreted signaling; PMID 20651738)
ANGPT2 -> TEK (secreted signaling; PMID 20651738)
ANGPT2 -> ITGA5+ITGB1 (secreted signaling; PMID 20651738, 25635707)

Co-inhibitory receptors: PTPRB, TIE1
Ligand-side genes: ANGPT1 (Angiopoietin-1); ANGPT2 (Angiopoietin-2)
Receptor genes: ITGA5 (Integrin alpha-5); ITGB1 (Integrin beta-1); TEK (Angiopoietin-1 receptor)